Translation in Shigella boydii CDC 3083-94
Subsystem of iSbBS512_1146, a genome-scale metabolic model of Shigella boydii CDC 3083-94. It holds 1 reaction and 1 gene.

1. Pseudouridylate synthase (PSUDS)
   2 H+ + Alpha-D-Ribose 5-phosphate + Uracil → H2O + Pseudouridine 5 phosphate C9H11N2O9P  (cytosol)
   Genes: rluD